Type: chemical
Organism: Homo sapiens

Targets:
[this chemical] up-regulates the activity of CHRM1 by chemical activation. PMID 9224827
[this chemical] up-regulates the activity of CHRM2 by chemical activation. PMID 9224827
[this chemical] up-regulates the activity of CHRM3 by chemical activation. PMID 9224827
[this chemical] up-regulates the activity of CHRM4 by chemical activation. PMID 9224827

Regulator: (+)-pilocarpine
Identifier: CHEBI:8207